Respiratory syncytial virus (RSV) genome replication, transcription and translation

Organism: Homo sapiens
Source: Reactome R-HSA-9820965; GO: response to virus (GO:0009615)

Parent pathway: Respiratory Syncytial Virus Infection Pathway
Sub-pathways:
- Respiratory syncytial virus genome replication
- Translation of respiratory syncytial virus mRNAs
- Maturation of hRSV A proteins
- Respiratory syncytial virus genome transcription

After the human respiratory syncytial virus A (hRSV A) enters host cells, an initial round of transcription and translation of virally-encoded mRNAs ensues, which is followed by genome replication.
The negative sense, single-stranded RNA (-ssRNA) genome of the human respiratory syncytial virus (RSV) A is 15.2 kb long and contains 10 genes that encode 11 proteins. The 10 genes, going from the 3' end to the 5' end of the -ssRNA are: 1C (NS1), 1B (NS2), N, P, M, SH, G, F, M2, and L. Except for the M2 gene, each gene encodes one protein. The two overlapping open reading frames (ORFs) of the M2 gene encode proteins M2-1 and M2-2.
The N gene encodes the nucleoprotein, which forms decameric and hendecameric (11-fold) rings around which viral genomic RNA is packaged. The L and P genes encode the large polymerase subunit and the phosphoprotein polymerase cofactor subunit, respectively, of the RNA-dependent RNA polymerase complex (RdRP) (reviewed in Battles and McLellan 2019). The L protein contains three conserved enzymatic domains: the RNA-dependent RNA polymerase (RdRp) domain, the polyribonucleotidyl transferase (PRNTase or capping) domain, and the methyltransferase (MTase) domain (reviewed in Sutto-Ortiz et al. 2023). The M2-1 product of the M2 gene is a transcription processivity factor, while the M2-2 product of the M2 gene is a nonstructural protein that regulates the switch between transcription and genome replication. The SH, G, and F genes encode three proteins that are embedded in the viral envelope: small hydrophobic protein, attachment protein, and fusion protein, respectively. The secreted isoform of G protein (sG) mediates immune evasion. The NS1 and NS2 genes encode nonstructural proteins that function together to inhibit apoptosis and interferon response in infected cells. For review, please refer to Battles and McLellan 2019.
The genomic -ssRNA and the antigenome RNA are encapsidated as they are synthesized, and the association of the nascent RNA with the N protein is likely what causes the replicating polymerase to be processive, with the processivity being further augmented by the M2-1 processivity factor (reviewed in Fearns and Deval 2016). The C-terminal arm of the N protein, known to interact with the P protein subunit of RdRP complex, extends above the plane of N decamers. The interaction between N and P proteins may allow the RdRP complex to distort the helical conformation of the nucleocapsid during RNA synthesis. A long beta-hairpin in the N-terminal region of the N protein may be the site of contact with the catalytic L subunit of the RdRP complex. The proposed model for RNA synthesis in RSV is that the RdRP complex induces a hinge movement of the N-terminal region with respect to the C-terminal region of the N protein that allows the polymerase to thread through the template RNA without the need to disassemble the nucleocapsid (Tawar et al. 2009). The hinge movement would enable 11 bases available for readout at a time (Tawar et al. 2009), consistent with the accumulation of abortive transcripts 9-11 nucleotides in length in P protein phosphorylation mutants that impair transcript elongation (Dupuy et al. 1999).
The M2-2 protein regulates the shift from positive to negative sense RNA synthesis. While the mechanism has not been fully elucidated, M2-2 was shown to directly bind to the L protein and to inhibit positive sense RNA synthesis (reviewed in Noton and Fearns 2015).
For review, please refer to Collins et al. 2013.
PMID: 25683441, 19965480, 10482589, 30723301, 27575793, 36851554, 24362682

Participating genes (sub-pathways included) (18): 472406334, CSNK2A1, CSNK2A2, CSNK2B, FURIN, HSP90AA1, HSP90AB1, HSPA8, KPNB1, PPP1CA, PPP1CB, PPP1CC, SEC11A, SEC11C, SPCS1, SPCS2, SPCS3, XPO1
Human respiratory syncytial virus A genes: KT992094, U39662
Human respiratory syncytial virus A2 genes: 1B, 1C, F, G, L, M, M2-1, M2-2, N, P, SH